A biochemical reaction

Equation:
(1S,2R,4S)-Neo-dihydrocarveol + NAD+ <=> (1S,4S)-Dihydrocarvone + NADH + H+

Compounds:
NAD+ (C00003, C21H28N7O14P2)
NADH (C00004, C21H29N7O14P2)
H+ (C00080, H)
(1S,4S)-Dihydrocarvone (C11415, C10H16O)
(1S,2R,4S)-Neo-dihydrocarveol (C11416, C10H18O)

Substrate-product pairs:
NAD+ / NADH (RC00001)
(1S,4S)-Dihydrocarvone / (1S,2R,4S)-Neo-dihydrocarveol (RC00154)

Pathways:
Limonene degradation (map00903)

The reaction described above: menth-8-en-2-ol:NAD+ oxidoreductase
KEGG reaction R06385

Enzymes:
dihydrocarveol dehydrogenase (EC 1.1.1.296)
